Level of organisation: Cellular
Cell type: hepatocyte
Component: process gene expression (GO:0010467), object sterol regulatory element-binding protein 2 proteolytic cleavage product (PR:000021564), action increased
Downstream events: Up Regulation, Unsaturated fatty acid

Name: Up Regulation, SREBF2
Key event 1284, AOP-Wiki

Part of:
- Perturbation of cholesterol and glutathione homeostasis leading to hepatotoxicity: Integrated multi-OMICS approach for building AOP (AOP 209, as key event)
- G protein-coupled estrogen receptor 1 (GPER) signal pathway in the lipid metabolism disrupting effects (AOP 401, as key event)